Drug: Buclizine hydrochloride (USAN)
KEGG drug D02089
Also called: Vibazine (TN)

Properties
  Formula: C28H33ClN2. 2HCl
  Exact mass: 504.1866
  Mol weight: 505.94

Efficacy
  Antiallergic, Anti-emetic, H1 receptor antagonist

Targets
  HRH1

Pathways of the targets
  Neuroactive ligand-receptor interaction (hsa04080)
  Inflammatory mediator regulation of TRP channels (hsa04750)

Class
  Anti-allergic agent
  DG01557  Histamine receptor antagonist
  DG01482  Histamine receptor H1 antagonist

Classification
  Anatomical Therapeutic Chemical (ATC) classification > R RESPIRATORY SYSTEM > R06 ANTIHISTAMINES FOR SYSTEMIC USE > R06A ANTIHISTAMINES FOR SYSTEMIC USE > R06AE Piperazine derivatives > R06AE01 Buclizine
  Drug groups > Anti-allergic agent > DG01557  Histamine receptor antagonist > DG01482  Histamine receptor H1 antagonist > DG01104  Buclizine
  Target-based classification of drugs > G Protein-coupled receptors > Rhodopsin family > Histamine > HRH1

Comment
  ATC code: R06AE01
  Chemical structure group: DG01104

Cross-references
  CAS: 129-74-8
  PubChem: 7849150
  LigandBox: D02089
  NIKKAJI: J422.607K
